Possible Homo sapiens genes, matched automatically to the figure's text: AKT2, MYC, AKT1, SIRT3, AKT3

Caption: . A model summarizing the suppression of tumor progression by SIRT3 in prostate cancer as illustrated in this study.
Paper: SIRT3 inhibits prostate cancer by destabilizing oncoprotein c-MYC through regulation of the PI3K/Akt pathway. Yizhou Quan, et al. Oncotarget. 2015 Sep 22;6(28):26494-26507. PMC4694917, F7
Pathway figure: SIRT3 inhibits prostate cancer by destabilizing oncoprotein c-MYC through regulation of the PI3K/Akt pathway
